Text mining of the figure suggests these Homo sapiens genes: MST1, LATS1, YBX1

Caption: Schematic diagram of celecoxib induced mitochondrial apoptosis in HCC cells. A Celecoxib inhibited the growth of HCC cells. B Celecoxib induced mitochondrial apoptosis by downregulating the expression of COX-2 in HCC cells. C Celecoxib turned off Hippo pathway to promote the nuclear translocation of YAP, which contributes to nucleocytoplasmic shuttling of YBX1, resulting in downregulating the transcriptional function of YBX1 on PTGS2 and repressing COX-2 expression
Paper: Celecoxib inhibits COX-2 and initiates YAP-dependent mitochondrial apoptosis via YBX1 shuttling in hepatocellular carcinoma. Zhe Hou, et al. Cell Commun Signal. 2026;24(NA). PMC13137662, F0
Pathway figure: Celecoxib induced mitochondrial apoptosis in HCC cells
